SNTB1 (Homo sapiens): relations recorded in Comparative Toxicogenomics Database
Pathway Commons computed the links between genes from records about chemicals. Many just mean that two genes share a chemical or a treatment in the cited papers.

SNTB1 has its expression controlled by TGFB1 [PMID 30165855].
SNTB1 is affected by 17beta-estradiol [PMID 30165855]; 4,4'-sulfonyldiphenol [PMID 34186270]; 5-fluorouracil [PMID 16510598]; Arsenic [PMID 25304211]; Bisphenol B [PMID 34186270]; CGP 52608 [PMID 28238834]; FR900359 [PMID 37730182]; N(alpha)-methyl-L-tryptophan [PMID 31054353]; O-methyleugenol [PMID 32234424]; aflatoxin B1 [PMID 20106945, 22100608, 27153756]; all-trans-retinoic acid [PMID 16054129]; aristolochic acid A [PMID 33212167]; benzo[a]pyrene [PMID 20064835, 20106945, 21632981, 22316170, 26238291, 27901495 and 1 more]; bisphenol A [PMID 25181051, 30903817, 31601247, 32145629]; bisphenol F [PMID 34186270]; butanal [PMID 26079696]; caffeine [PMID 35688186]; calcitriol [PMID 26485663]; carbamazepine [PMID 25979313]; cisplatin [PMID 27392435]; copper(II) sulfate [PMID 19549813]; cyclosporin A [PMID 25562108, 27989131]; dioxygen [PMID 26516004]; doxorubicin [PMID 29803840]; fulvestrant [PMID 31601247].
SNTB1 is affected by leflunomide [PMID 28988120]; melphalan [PMID 22363485]; menadione [PMID 20044591]; perfluorononanoic acid [PMID 32588087]; quercetin [PMID 21632981, 35688186]; silicon dioxide [PMID 25895662]; sodium arsenite [PMID 22714537]; sunitinib [PMID 31533062]; temozolomide [PMID 31758290]; trichostatin A [PMID 24935251]; triclosan [PMID 30510588]; tunicamycin [PMID 29453283]; valproic acid [PMID 24935251, 25979313, 28001369, 29154799].
SNTB1 is in a complex with RORA.